Regulon: PsrA regulon
Species: Shewanella loihica PV-4
Database: RegPrecise 3
Biological process: Fatty acid degradation
Effector: Oleate
Regulator family: TetR
Regulator locus tag: Shew_2052
Regulog: PsrA - Shewanellaceae
Regulator type: Transcription factor
Regulation mode: repressor
Size: 25 genes in 17 operons
Method: comparative genomics reconstruction; positions are relative to the first gene's start codon

Regulated operons:
- fadD1. Site: ATTAAAACGCCCGTATGATT at -130 (score 5.5). Genes: fadD1 (Shew_2188): long-chain-fatty-acid--CoA ligase.
- SO2935. Sites: AATCAGTCATTTGTTTTAAA at -87 (score 4.4); TTTTAAACATTCGTTTCAGG at -74 (score 4.4). Genes: SO2935 (Shew_2409): oxidoreductase, short-chain dehydrogenase/reductase family.
- gltA. Site: ATTTAAACACTTATTTAAAT at -103 (score 5.8). Genes: gltA (Shew_1650): citrate synthase.
- etfD. Site: AATAAAACACCCGTTTCAAT at -47 (score 5.7). Genes: etfD (Shew_0086): electron-transferring-flavoprotein dehydrogenase.
- echH. Site: AATTAAACGCGTGTTTGAAA at -80 (score 5.8). Genes: echH (Shew_0540): enoyl-CoA hydratase/isomerase family protein.
- fadE3. Sites: ATTCAAACAATTATATGAAA at -199 (score 4.9); TATGAAACAAGTGTTTAAAT at -186 (score 5.5). Genes: fadE3 (Shew_3003): acyl-CoA dehydrogenase.
- sdhC-sdhD-sdhA-sdhB. Site: ATTTAAATAAGTGTTTAAAT at -329 (score 5.8). Genes: sdhC (Shew_1651): succinate dehydrogenase, cytochrome b556 subunit; sdhD (Shew_1652): succinate dehydrogenase subunit D; sdhA (Shew_1653): succinate dehydrogenase, flavoprotein subunit; sdhB (Shew_1654): succinate dehydrogenase, iron-sulfur protein.
- acdH. Site: ATTAAAACGACTGTTTTAAT at -41 (score 6.1). Genes: acdH (Shew_1961): acyl-CoA dehydrogenase family protein.
- SO0080. Site: AACTAAACACTTGTTTGAAA at -35 (score 5.4). Genes: SO0080 (Shew_3772): thioesterase superfamily protein.
- fadI-fadJ. Site: AACCAAACAGGTGTTTAAAA at -166 (score 5.4). Genes: fadI (Shew_2426): fatty oxidation complex, beta subunit; fadJ (Shew_2425): fatty oxidation complex, alpha subunit.
- fadE2. Site: AGTTAAACAATTGTTTGAAA at -155 (score 5.5). Genes: fadE2 (Shew_2108): oxidoreductase, acyl-CoA dehydrogenase family.
- SO0881-SO0882. Site: ATTAAAACATGTGTTTAATT at -116 (score 6). Genes: SO0881 (Shew_0590): conserved hypothetical protein; SO0882 (Shew_0591): oxidoreductase, GMC family.
- fadH. Sites: TTTAAATCACTTGTTTAAAA at -31 (score 5); TTTAAAAAGGATGTTTAAAT at -18 (score 5.4). Genes: fadH (Shew_1942): NADP-dependent 2,4-dienoyl-CoA reductase.
- fadD2. Sites: TGTTAAACGATTGTTTTATT at -130 (score 5.3); GTCTAAACACCTGTTTGATT at -70 (score 5.1). Genes: fadD2 (Shew_3084): long-chain-fatty-acid--CoA ligase.
- psrA-fadE1. Site: ATTTAAACACACGTTTAAAT at -39 (score 6.2). Genes: psrA (Shew_2052): fatty acid degradation transcriptional regulator, TetR family; fadE1 (Shew_2051): oxidoreductase, acyl-CoA dehydrogenase family.
- fadB-fadA. Site: AATTAAACAAGTGTTTAAAT at -161 (score 6.1). Genes: fadB (Shew_0019): fatty oxidation complex, alpha subunit; fadA (Shew_0018): fatty oxidation complex, beta subunit.
- aceB-aceA. Site: ATTAAAACGCGCGTTTGATT at -527 (score 5.9). Genes: aceB (Shew_1275): malate synthase A; aceA (Shew_1276): isocitrate lyase.
